L-histidine Nalpha-methyltransferase / hercynylcysteine S-oxide synthase
KEGG ortholog K20246
Symbol: EGT1
EC: 2.1.1.44, 1.21.3.10

Reactions catalysed
- L-Histidine + 3 S-Adenosyl-L-methionine + H+ <=> Hercynine + 3 S-Adenosyl-L-homocysteine (R01169)
- Hercynine + L-Cysteine + Oxygen <=> S-(Hercyn-2-yl)-L-cysteine S-oxide + H2O (R11014)

Pathways
- Histidine metabolism (map00340)
- Metabolic pathways (map01100)
- Biosynthesis of secondary metabolites (map01110)

Modules
- Ergothioneine biosynthesis, fungi, histidine => ergothioneine (M01061)

Functional classification
- Enzymes > 1. Oxidoreductases > 1.21  Catalysing the reaction X-H + Y-H = X-Y > 1.21.3  With oxygen as acceptor > 1.21.3.10  hercynylcysteine S-oxide synthase
- Enzymes > 2. Transferases > 2.1  Transferring one-carbon groups > 2.1.1  Methyltransferases > 2.1.1.44  L-histidine Nalpha-methyltransferase

Genes in model organisms
- Schizosaccharomyces pombe (fission yeast): egt1

Cross-references
- COG: COG4301 COG1262
- GO: 0052706 0061686

References
- Pluskal T et al. Genetic and metabolomic dissection of the ergothioneine and selenoneine biosynthetic pathway in the fission yeast, S. pombe, and construction of an overproduction system. PLoS One 9:e97774 (2014) doi:10.1371/journal.pone.0097774
